# solute carrier family 12 (potassium/chloride transporter), member 5
KEGG ortholog K23967
Symbol: SLC12A5, KCC2

Pathways
* GABAergic synapse (map04727)

Diseases
* Early infantile epileptic encephalopathy (H00606)
* Idiopathic generalized epilepsies (H00808)
* Malignant migrating partial seizures in infancy (H01815)

Functional classification
* KEGG Orthology (KO) > Brite Hierarchies > Protein families: signaling and cellular processes > Transporters
* Transporters > Solute carrier family (SLC) > SLC12: Electroneutral cation-coupled Cl cotransporter

Genes in model organisms
* Homo sapiens (human): SLC12A5
* Mus musculus (house mouse): Slc12a5
* Rattus norvegicus (rat): Slc12a5
* Danio rerio (zebrafish): slc12a5a, slc12a5b

Cross-references
* GO: 0015379
* TC: 2.A.30.1.14 2.A.30.1.18 2.A.30.1.19 2.A.30.1.21

References
* Song L et al. Molecular, functional, and genomic characterization of human KCC2, the neuronal K-Cl cotransporter. Brain Res Mol Brain Res 103:91-105 (2002) doi:10.1016/s0169-328x(02)00190-0
